Ethanol degradation in Pseudomonas putida (Arthrobacter siderocapsulatus)

Class: Alcohol metabolism

Sub-pathway: acetate from ethanol
Step 1 of 2: Quinoprotein ethanol dehydrogenase, gene qedA, UniProt A8R3S4, EC 1.1.2.8
  a primary alcohol + 2 Fe(III)-[cytochrome c] => an aldehyde + 2 Fe(II)-[cytochrome c] + 2 H(+) [RHEA:51020] PMID:18218017, PMID:7730276
  ethanol + 2 Fe(III)-[cytochrome c] => acetaldehyde + 2 Fe(II)-[cytochrome c] + 2 H(+) [RHEA:62200] PMID:18218017, PMID:7730276
  ethanol + A = acetaldehyde + AH2 [RHEA:33567] PMID:7730276
  1-propanol + 2 Fe(III)-[cytochrome c] = propanal + 2 Fe(II)-[cytochrome c] + 2 H(+) [RHEA:62204] PMID:7730276
  Cofactors: pyrroloquinoline quinone, Ca(2+)
  Regulation: Enhanced by the presence of ethylamine or NH4(+) ions.
  Location: Periplasm
